MNXR168769: reaction in the MetaNetX namespace

Reaction: 3 malonyl-CoA (MNXM1106093) + 15-hydroxypentadecanoyl-CoA (MNXM146053) + 3 H(+) (MNXM1) = 3 CO2 (MNXM13) + 4-hydroxy-6-(16-hydroxy-2-oxohexadecyl)pyran-2-one (MNXM151178) + 4 CoA (MNXM727276)
Mass and charge balanced.
Compounds:
- malonyl-CoA (MNXM1106093; chebi:57384), C24H33N7O19P3S, charge -5, SMILES CC(C)(COP(=O)([O-])OP(=O)([O-])OC[C@H]1O[C@@H](N2C=NC3=C2N=CN=C3N)[C@H](O)[C@@H]1OP(=O)([O-])[O-])[C@@H](O)C(=O)NCCC(=O)NCCSC(=O)CC(=O)[O-]
- 15-hydroxypentadecanoyl-CoA (MNXM146053; chebi:84205), C36H60N7O18P3S, charge -4, SMILES CC(C)(COP(=O)([O-])OP(=O)([O-])OC[C@H]1O[C@@H](N2C=NC3=C2N=CN=C3N)[C@H](O)[C@@H]1OP(=O)([O-])[O-])[C@@H](O)C(=O)NCCC(=O)NCCSC(=O)CCCCCCCCCCCCCCO
- H(+) (MNXM1; mnx:PROTON), H, charge 1, SMILES [H+]
- CO2 (MNXM13; chebi:16526), CO2, charge 0, SMILES O=C=O
- 4-hydroxy-6-(16-hydroxy-2-oxohexadecyl)pyran-2-one (MNXM151178; chebi:85495), C21H34O5, charge 0, SMILES O=C(CCCCCCCCCCCCCCO)CC1=CC(O)=CC(=O)O1
- CoA (MNXM727276; chebi:57287), C21H32N7O16P3S, charge -4, SMILES CC(C)(COP(=O)([O-])OP(=O)([O-])OC[C@H]1O[C@@H](N2C=NC3=C2N=CN=C3N)[C@H](O)[C@@H]1OP(=O)([O-])[O-])[C@@H](O)C(=O)NCCC(=O)NCCS

The same reaction in each source database:
- Rhea 45928: 15-hydroxypentadecanoyl-CoA + 3 malonyl-CoA + 3 H(+) = 4-hydroxy-6-(16-hydroxy-2-oxohexadecyl)pyran-2-one + 3 CO2 + 4 CoA
